EC 3.2.1.26: beta-fructofuranosidase (BRENDA) (part 13 of 22)
Reaction: raffinose + H2O = beta-D-fructofuranose + 6-O alpha-D-galactopyranosyl-alpha-D-glucopyranose

Post-translational modification:
- the amino acid sequence contains four potential N-linked glycosylation sites; Oryza sativa [Fu 2003]
- glycoprotein; Nicotiana tabacum, Fusarium oxysporum, Saccharomyces cerevisiae, Cyberlindnera jadinii, Lilium longiflorum, Schizosaccharomyces pombe, Solanum lycopersicum [Nakamura 1988, Onodera 1979, Moreno 1990, Chavez 1997, Legler 1993, Miller 1994, Zarate 1996, Rausch 2004, Reca 2008, Wang 2013a]
- glycoprotein (17% carbohydrate content); Aspergillus niger [Nguyen 2005]
- glycoprotein (22.1% carbohydrate, 5% galactose, 14.3% mannose, 0.9% N-acetylglucosamine and 1.9% glucose linked to S-invertase. 44.4% carbohydrate, 29.5% galactose, 11.9% mannose, 0.3% N-acetylglucosamine and 2.7% glucose linked to F-invertase); Aspergillus nidulans [Chen 1996]
- glycoprotein (30% of the total mass of the enzyme comprises of neutral sugar, contains mannose); Aspergillus ochraceus [Ghosh 2001]
- glycoprotein (41% carbohydrate content); Aspergillus ochraceus [Guimaraes 2007]
- glycoprotein (66% carbohydrate by weight); Kluyveromyces marxianus [Workman 1983]
- glycoprotein (S-form is a glycoprotein); Cyberlindnera jadinii [Belcarz 2002a]
- glycoprotein (acid invertase contains 23.5% carbohydrate, neutral invertase contains 22% carbohydrate); Saccharum officinarum [del Rosario 1977]
- glycoprotein (after deglycosylation of the enzymes, denoted D-INVAAOX1and D-INVBAOX1, they exhibit a 1.3- and 3-fold lower catalytic efficiency (107 and 164 s-1*mM-1, respectively), and a 1.3- to 5-fold lower thermal stability than the glycosylated forms at temperatures of 35-45°C. After deglycosylation no effect is observed in optimal pH, being of 5.5 for INVAAOX1, INVBAOX1, D-INVAAOX1 and D-INVBAOX1); Zymomonas mobilis [Perez de los Santos 2016]
- glycoprotein (carbohydrate containing extracellular invertase and nonglycosylated intracellular form); Saccharomyces cerevisiae [Williams 1985]
- glycoprotein (carbohydrate content of 53.6%, extracellular enzyme); Paecilomyces variotii [Giraldo 2012]
- glycoprotein (carbohydrate moiety does not affect the mechanism of folding and association of invertase. However glycosylation improves the solubility of unfolded or partially folded invertase molecules and hence leads to a suppression of irreversible aggregation); Saccharomyces cerevisiae [Schuelke 1988a]
- glycoprotein (carbohydrate represents about 50% of the mass of the protein); Aspergillus niger [Boddy 1993]
- glycoprotein (commercial enzyme contains 50% carbohydrate, enzyme expressed in Hansenula polymorpha contains 35% and enzyme expressed in Pichia pastoris contains 25% carbohydrate); Saccharomyces cerevisiae [Acosta 2000]
- glycoprotein (contains 11% mannose and 3% glucosamine); Neurospora crassa [Meachum 1971]
- glycoprotein (contains 19% carbohydrate); Rhodotorula glutinis [Rubio 2002]
- glycoprotein (contains 3 glycosylation sites); Agave tequilana [Cortes-Romero 2012]
- glycoprotein (contains 31% w/w sugar); Aspergillus ficuum [Ettalibi 1987]
- glycoprotein (contains 4 glycosylation sites); Agave tequilana [Cortes-Romero 2012]
- glycoprotein (contains 48% carbohydrate); Limosilactobacillus reuteri [Cuezzo de Gines 2000]
- glycoprotein (contains 67% of carbohydrate, equimolar amounts of mannose and galactose, a small amounts of glucosamine is probably involved in the linkage to the protein moiety); Schizosaccharomyces pombe [Moreno 1990]
- glycoprotein (contains about 50% carbohydrate predominantly mannan with a small percentage of glucosamine); Saccharomyces cerevisiae [Neumann 1967]
- glycoprotein (deglycosylation by PMGase F, the glycosylation of isozyme lbbetafruct2 differs in the different plant tissues and between native and recombinant enzyme, overview); Ipomoea batatas [Wang 2005]
- glycoprotein (deglycosylation by PMGase F, the glycosylation of isozyme lbbetafruct3 differs in the different plant tissues and between native and recombinant enzyme, overview); Ipomoea batatas [Wang 2005]
- glycoprotein (enzyme can be freed of its carbohydrate component without loss of its catalytic activity); Azotobacter chroococcum [De la Vega 1991]
- glycoprotein (extracellular enzyme contains up to 50% carbohydrate); Saccharomyces cerevisiae [Goldstein 1975]
- glycoprotein (glycoprotein with a protein to carbohydrate ratio of 3.2. Presence of mannose and glucose as the major components along with smaller amounts of galactose); Phytophthora megasperma [West 1980]
- glycoprotein (invertase 1 is a glycoprotein); Lilium auratum [Singh 1984]
- glycoprotein (isoenzyme P-1 contains 36% carbohydrate, isoenzyme P-2 contains 23% carbohydrate. Predominantly mannose with a smaller percentage of glucose, galactose, N-acetylglucosamine and N-acetylgalactosamine); Fusarium oxysporum [Nishizawa 1980]
- glycoprotein (isoforms EINV1, EINV2, EINV3, EINV4 share identical protein parts but differ in glycosylation, thermal stability and surface charge density due to variation in the amount of phosphate groups bound to the polymannan components); Saccharomyces cerevisiae [Andjelkovic 2012]
- glycoprotein (isozyme betafruct1 contains 3 potential glycosylation sites); Bambusa oldhamii [Hsieh 2006]
- glycoprotein (isozyme betafruct2 contains 3 potential glycosylation sites); Bambusa oldhamii [Hsieh 2006]
- glycoprotein (isozyme betafruct3 contains 4 potential glycosylation sites); Bambusa oldhamii [Hsieh 2006]
- glycoprotein (one form with only core oligosaccharides and one form with completed polysaccharide chains); Saccharomyces cerevisiae [Lehle 1979]
- glycoprotein (predominant glycan structure is MMXF3, Man-alpha(1-6)-Man-alpha(1-3)-Xyl-beta(1-2)-Man-beta(1-4)-GlyNAc-beta(1-4)-Fuc-alpha(1-3)GlNAc); Solanum lycopersicum [Westphal 2003]
- glycoprotein (the carbohydrate moiety contributes to the stability as well as its affinity for sucrose); Aureobasidium sp. [Hayashi 1992]
- glycoprotein (the enzyme contains glucose and/or mannose. The carbohydrate moiety appears to be a key determinant of the enzymes sucrose hydrolysis activity, substrate affinity, and thermal stability); Ipomoea batatas [Huang 2003]
- glycoprotein (the enzyme has four N-glycosylation sites. Glycosylation of N516 is crucial for recombinant enzyme stability); Solanum lycopersicum [Tauzin 2014]
- glycoprotein (the extracellular enzyme contains 18 N-acetylglucosamine residues in addition to mannose. The intracellular enzyme does not contain mannose and N-acetylglucosamine); Saccharomyces cerevisiae [Chu 1985]
- glycoprotein (the extracellular enzyme contains 50% mannan and 3% glucosamine); Saccharomyces cerevisiae [Gascon 1968b]
- glycoprotein (the heterologous enzyme contains 65% carbohydrate, presence of galactose in a ratio of about 1:1 galactose:mannose); Saccharomyces cerevisiae [Zarate 1996]
- glycoprotein (the intracellular enzyme contains little or no carbohydrate); Saccharomyces cerevisiae [Gascon 1968b]
- glycoprotein (the native enzyme contains 53% w/w carbohydrate, the deglycosylated enzyme contains 15% w/w carbohydrate); Aureobasidium sp. [Hayashi 1992]
- glycoprotein (total sugar content 7.7%. Probably a polymannosidic structure); Raphanus sativus [Faye 1981]
- glycoprotein contains 47% carbohydrate; Cyberlindnera jadinii [Iizuka 1979]
- no modification (no glycoprotein); Glycine max [Chen 1992]
- phosphoprotein (isoforms EINV1, EINV2, EINV3, EINV4 share identical protein parts but differ in glycosylation, thermal stability and surface charge density due to variation in the amount of phosphate groups bound to the polymannan components); Saccharomyces cerevisiae [Andjelkovic 2012]
- phosphoprotein (phosphorylation of isofom CINV1 by calcium-dependent kinases creates a 14-3-3 binding site); Arabidopsis thaliana [Gao 2014]
- proteolytic modification (a 97000 Da polypeptide can be the precursor of both acid invertase forms); Helianthus tuberosus [Goupil 1988]
- ubiquitination (invertase SUC2 is ubiquitinated at three lysine residue sites (K185, K312 and K430), ubiquitination of SUC2 in the site of 185 contributes to the high enzyme activity. Deubiquitination of K185 slightly affects the thermal stability of SUC2); Saccharomyces cerevisiae [Sun 2016]

Variants:
- chimeric fusion enzyme INVA-CBD gene produced from enzyme gene invA and binding domain gene bcd from Cellulomonas fimi; Zymomonas mobilis [Vallejo-Becerra 2008]
- construction of transgenic plants: tissue-specific suppression of cell wall-bound isozyme Inv-CW or Nin88 by antisense expression leads to a developmental block during early stages of pollen development, the phenotype can be rescued by external supply of sucrose or glucose, expression of Chenopodium rubrum cell wall-bound isozyme Cin1 in transgenic tobacco plants leads to delayed senescence with the recombinant enzyme substituting cytokinin in function; Nicotiana tabacum [Roitsch 2004]
- enzyme immobilized on montmorillonite K-10 clay shows improved pH and thermal stabilities; Saccharomyces cerevisiae [Sanjay 2005]
- enzyme in cells immobilized in gelatin hydrogels are analyzed concerning kinetics, thermostability, and reusability, overview; Saccharomyces cerevisiae [Sungur 2006]
- expression of CIN1 in roots of Arabidopsis thaliana leads to early flowering and an increase in whole plant biomass; Oxybasis rubra [von Schweinichen 2005]
- isolation of 14 invertase mutants, random spore and functional analysis, partitioning into four groups, activities and degree of repression, overview; Schizosaccharomyces pombe [Kig 2005]
- isolation of mutant with a premature stop codon and with missense mutations. Recovery of homozygous mutants is problematic, but their phenotype shows a severe reduction in growth of the root and the shoot, a change in cellular development, and impaired flowering. The cellular organization of both roots and leaves is altered, leaves are smaller and thicker with extra layers of cells and roots show an extended and broader zone of cell division. Moreover, anthers contain no pollen. Both heterozygotes and homozygous mutants show decreased amounts of enzyme activity in nodules and shoot tips. Shoot tips also contain up to a 9fold increased level of sucrose. However, mutants are capable of forming functional root nodules; Lotus japonicus [Welham 2009]
- isolation of mutant with a premature stop codon, mutation has no effect on enzyme activity nor does it show a visible phenotype; Lotus japonicus [Welham 2009]
- maize plant mutants miniature-1, mn-1, are deficient in cell wall-bound isozyme Inv-CW and show a defective development of endosperm in kernels, overview; Zea mays [Roitsch 2004]
- mutant UME-2 is a hyperproducer of FFase, mutant MNNG-5 gives an approximately 3fold increase in FFase production, mutants are created randomly by exposure to N-methyl-N-nitro-N-nitroso-guanidine and ethyl-methane sulfonate; Saccharomyces cerevisiae [ul-Haq 2007]
- upon introduction to Arabidopsis thaliana, GhVIN1 complements the short-root phenotype of a VIN T-DNA mutant and enhances the elongation of root cells in the wild type; Gossypium hirsutum [Wang 2010]
- C294Y (i.e. mutant sicy-192. Mutation leads to inhibition of cotyledon greening by treatments with sugars such as sucrose, glucose, and fructose. The greening of cotyledons in the knock-out INV-E lines is not inhibited by treatment with the sugars. A recombinant INV-E:C294Y protein has the same enzymatic activity as a recombinant INV-E protein, suggesting that the Cys-294 residue of INV-E is important for its functions in the chloroplasts. On treatment with sucrose, the expression of photosynthesis-related genes is weaker in seedlings of mutant plants than wild-type seedlings, whereas the activity of nitrate reductase is stronger in the mutant plants than wild-type plants); Arabidopsis thaliana [Tamoi 2010]
- C317A (2.5fold invertase activity increase, 20.7% activity with substrate raffinose compared to wild-type); Bambusa oldhamii [Chen 2009]
- D135E (no invertase activity); Bambusa oldhamii [Chen 2009]
- D135N (no invertase activity); Bambusa oldhamii [Chen 2009]
- D181A (mutant enzyme shows no detectable activity); Bombyx mori [Guo 2018]
- D22N (activity bleow detection limit with sucrose. Increase in transfructosylating activity); Saccharomyces cerevisiae [Lafraya 2011]
- D239A (shows a 6fold increase in KM and 1-kestose exohydrolase activity); Arabidopsis thaliana [Lammens 2008]
- D23A (inactive); Arabidopsis thaliana [Lammens 2008]
- D260E (no invertase activity); Bambusa oldhamii [Chen 2009]
- D260N (no invertase activity); Bambusa oldhamii [Chen 2009]
- D50A (no catalytic activity); Schwanniomyces occidentalis [Alvaro-Benito 2010]
- D63A (catalytic efficiency (kcat/Km) of the mutant enzyme is 1.6% compared to the catalytic efficiency of the wild-type enzyme); Bombyx mori [Guo 2018]
- E190A (site-directed mutagenesis, inactivated mutant); Thermotoga maritima [Alberto 2006]
- E190D (site-directed mutagenesis, inactivated mutant); Thermotoga maritima [Alberto 2006]
- E203A (inactive); Arabidopsis thaliana [Lammens 2008]
- E203Q (inactive); Arabidopsis thaliana [Lammens 2008]
- E230A (no catalytic activity); Schwanniomyces occidentalis [Alvaro-Benito 2010]
- E234A (catalytic efficiency (kcat/Km) of the mutant enzyme is 1.8% compared to the catalytic efficiency of the wild-type enzyme); Bombyx mori [Guo 2018]
- E316A (no invertase activity); Bambusa oldhamii [Chen 2009]
- E316Q (67.3% invertase activity retained, 15.5% activity with substrate raffinose compared to wild-type); Bambusa oldhamii [Chen 2009]
- F348L (wild-type activity); Allium cepa [Altenbach 2009]
- F82W (71% of wild-type activity); Saccharomyces cerevisiae [Lafraya 2011]
- K185R (mutant enzyme K185R shows higher stability than wild-type enzyme at 40°C-50°C. These results suggest that the deubiquitination of K185 slightly affects the thermal stability of SUC2); Saccharomyces cerevisiae [Sun 2016]
- L201M (wild-type activity); Allium cepa [Altenbach 2009]
- N119D (the mutant shows reduced activity compared to the wild type enzyme); Solanum lycopersicum [Tauzin 2014]
- N142Y (large decrease in activity against nystose); Schwanniomyces occidentalis [Alvaro-Benito 2010]
- N184D (the mutant shows reduced activity compared to the wild type enzyme); Solanum lycopersicum [Tauzin 2014]
- N21S (104% of wild-type activity with sucrose. Large increase in transfructosylating activity); Saccharomyces cerevisiae [Lafraya 2011]
- N228A (138% of wild-type activity); Saccharomyces cerevisiae [Lafraya 2011]
- N228A/N21S (20% of wild-type activity); Saccharomyces cerevisiae [Lafraya 2011]
- N228R (23% of wild-type activity, no transfructosylating activity); Saccharomyces cerevisiae [Lafraya 2011]
- N228R/N21S (4% of wild-type activity); Saccharomyces cerevisiae [Lafraya 2011]
- N24S (17% of wild-type activity with sucrose. Large increase in transfructosylating activity); Saccharomyces cerevisiae [Lafraya 2011]
- N251C (wild-type activity); Allium cepa [Altenbach 2009]
- N254A (large decrease in activity against nystose); Schwanniomyces occidentalis [Alvaro-Benito 2010]
- N516D (the mutation dramatically affects the folding of the protein. The mutant is inactive); Solanum lycopersicum [Tauzin 2014]
- N52D (the mutant shows reduced activity compared to the wild type enzyme); Solanum lycopersicum [Tauzin 2014]
- N52D/N119D/N184D (the mutant shows reduced activity compared to the wild type enzyme); Solanum lycopersicum [Tauzin 2014]
- N52D/N119D/N184D/N516D (the mutations dramatically affect the folding of the protein. The mutant is inactive); Solanum lycopersicum [Tauzin 2014]
- P205V (112% of wild-type activity with sucrose. Large increase in transfructosylating activity); Saccharomyces cerevisiae [Lafraya 2011]
- P205V/W19Y/N21S (3% of wild-type activity with sucrose. Large increase in transfructosylating activity); Saccharomyces cerevisiae [Lafraya 2011]
- Q176E (moderate change in catalytic activity); Schwanniomyces occidentalis [Alvaro-Benito 2010]
- Q176S (moderate change in catalytic activity); Schwanniomyces occidentalis [Alvaro-Benito 2010]
- Q228V (strikingly large reduction in the catalytic efficiency of sucrose , inulin and especially nystose); Schwanniomyces occidentalis [Alvaro-Benito 2010]
- Q435A (significant decrease in catalytic efficiency against inulin); Schwanniomyces occidentalis [Alvaro-Benito 2010]
- R205G mutant Oscyt-inv1 shows abnormal phenotypes with short primary, adventitious, and lateral roots (reduced cell lengths, disarray of cells but radial pattern conserved), floral transition delay, low seed setting rate, low pollen fertility; Oryza sativa [Jia 2008]
- R259K (no invertase activity); Bambusa oldhamii [Chen 2009]
- R429A (catalytic efficiency (kcat/Km) of the mutant enzyme is 9% compared to the catalytic efficiency of the wild-type enzyme); Nostoc sp. PCC 7120 = FACHB-418 [Xie 2018]
- R429N (catalytic efficiency (kcat/Km) of the mutant enzyme is 20% compared to the catalytic efficiency of the wild-type enzyme); Nostoc sp. PCC 7120 = FACHB-418 [Xie 2018]
- R430A (mutant enzyme shows no detectable activity); Nostoc sp. PCC 7120 = FACHB-418 [Xie 2018]
- R430N (catalytic efficiency (kcat/Km) of the mutant enzyme is 16% compared to the catalytic efficiency of the wild-type enzyme); Nostoc sp. PCC 7120 = FACHB-418 [Xie 2018]
- Rs59L (no invertase activity); Bambusa oldhamii [Chen 2009]
- S281I (strikingly large reduction in the catalytic efficiency of sucrose , inulin and especially nystose); Schwanniomyces occidentalis [Alvaro-Benito 2010]
- S457N (wild-type activity); Allium cepa [Altenbach 2009]
- S547A (the mutant is unable to interact with 14-3-3 protein); Arabidopsis thaliana [Gao 2014]
- V276Y (no activity); Allium cepa [Altenbach 2009]
- W159F (4.7fold invertase activity increase, 41% activity with substrate raffinose compared to wild-type); Bambusa oldhamii [Chen 2009]
- W159L (11.7% invertase activity retained, 33.2% activity with substrate raffinose compared to wild-type); Bambusa oldhamii [Chen 2009]
- W19Y (175% of wild-type activity with sucrose. Increase in transfructosylating activity); Saccharomyces cerevisiae [Lafraya 2011]
- W19Y/N21S (41% of wild-type activity with sucrose. Large increase in transfructosylating activity); Saccharomyces cerevisiae [Lafraya 2011]
- W19Y/N21S/N24S (2% of wild-type activity with sucrose. Large increase in transfructosylating activity); Saccharomyces cerevisiae [Lafraya 2011]
- W19Y/N24S (8% of wild-type activity with sucrose. Large increase in transfructosylating activity); Saccharomyces cerevisiae [Lafraya 2011]
- W287Y (4% of wild-type activity with sucrose. Increase in transfructosylating activity); Saccharomyces cerevisiae [Lafraya 2011]
- W291Y (32% of wild-type activity with sucrose. Increase in transfructosylating activity); Saccharomyces cerevisiae [Lafraya 2011]
- W343Y (wild-type activity); Allium cepa [Altenbach 2009]
- W440Y (almost doubled transglycosylation activity); Allium cepa [Altenbach 2009]
- Y394F (no activity); Allium cepa [Altenbach 2009]
- Y462A (significant decrease in catalytic efficiency against inulin); Schwanniomyces occidentalis [Alvaro-Benito 2010]

References:
[Neumann 1967] Neumann, N.P.; Lampen, J.O. Purification and properties of yeast invertase (1967), Biochemistry, 6, 468-475.
[Goldstein 1975] Goldstein, A.; Lampen, J.O. beta-D-Fructofuranoside fructohydrolase from yeast (1975), Methods Enzymol., 42C, 504-511.
[Meachum 1971] Meachum, Z.D.; Colvin, H.R.; Braymer, H.D. Chemical and physical studies of Neurospora crassa invertase. Molecular weight, amino acid and carbohydrate composition, and quaternary structure (1971), Biochemistry, 10, 326-332.
[Gascon 1968b] Gascon, S.; Neumann, N.P.; Lampen, J.O. Comparative study of the properties of the purified internal and external invertases from yeast (1968), J. Biol. Chem., 243, 1573-1577.
[Schuelke 1988a] Schuelke, N.; Schmid, F.X. Effect of glycosylation on the mechanism of renaturation of invertase from yeast (1988), J. Biol. Chem., 263, 8832-8837.
[Boddy 1993] Boddy, L.M.; Berges, T.; Barreau, C.; Vainstein, M.H.; Dobson, M.J.; Ballance, D.J.; Peberdy, J.F. Purification and characterization of an Aspergillus niger invertase and its DNA sequence (1993), Curr. Genet., 24, 60-66.
[Goupil 1988] Goupil, P.; Croisille, Y.; Croisille, F.; Ledoigt, G. Jerusalem artichoke invertases - immunocharacterization of a soluble form and its putative precursor (1988), Plant Sci., 54, 45-54.
[Ettalibi 1987] Ettalibi, M.; Baratti, J.C. Purification, properties and comparison of invertase, exoinulinase and endoinulinase of Aspergillus ficuum (1987), Appl. Microbiol. Biotechnol., 26, 13-20.
[Williams 1985] Williams, R.S.; Trumbly, R.J.; MacColl, R.; Trimble, R.B.; Maley, F. Comparative properties of amplified external and internal invertase from the yeast SUC2 gene (1985), J. Biol. Chem., 260, 13334-13341.
[Chu 1985] Chu, F.K.; Takase, K.; Guarino, D.; Maley, F. Diverse properties of external and internal forms of yeast invertase derived from the same gene (1985), Biochemistry, 24, 6125-6132.
[Singh 1984] Singh, M.B.; Knox, R.B. Invertases of lilium pollen. Characterization and activity during in vitro germination (1984), Plant Physiol., 74, 510-515.
[Nishizawa 1980] Nishizawa, M.; Maruyama, Y.; Nakamura, M. Purification and characterization of invertase isoenzymes from Fusarium oxysporum (1980), Agric. Biol. Chem., 44, 489-498.
[del Rosario 1977] del Rosario, E.J.; Santisopasri, V. Characterization and inhibition of invertases in sugar cane juice (1977), Phytochemistry, 16, 443-445.
[Nakamura 1988] Nakamura, M.; Hagimori, M.; Matsumoto, T. Purification and characterization of acid invertase from cultured tobacco cells (1988), Agric. Biol. Chem., 52, 3157-3158.
[Workman 1983] Workman, W.E.; Day, D.F. Purification and properties of the beta-fructofuranosidase from Kluyveromyces fragilis (1983), FEBS Lett., 160, 16-20.
[Faye 1981] Faye, L.; Berjonneau, C.; Rollin, P. Studies on beta-fructosidase from radish seedlings. I. Purification and partial characterization (1981), Plant Sci. Lett., 22, 77-87.
[Lehle 1979] Lehle, L.; Cohen, R.E.; Ballou, C.E. Carbohydrate structure of yeast invertase. Demonstration of a form with only core oligosaccharides and a form with completed polysaccharide chains (1979), J. Biol. Chem., 254, 12209-12218.
[Onodera 1979] Onodera, K.; Maruyama, Y. Purification and crystallization of invertases from Fusarium oxysporum (1979), J. Gen. Appl. Microbiol., 25, 335-337.
[West 1980] West, C.; Wade, M.; McMillan III, C.; Albersheim, P. Purification and properties of invertases extractable from Phytophthora megasperma var. sojae mycelia (1980), Arch. Biochem. Biophys., 201, 25-35.
[Iizuka 1979] Iizuka, M.; Yamamoto, T. Chemical physicochemical properties of invertase of Candida utilis (1979), Agric. Biol. Chem., 43, 217-222.
[Moreno 1990] Moreno, S.; Sanchez, Y.; Rodriguez, L. Purification and characterization of the invertase from Schizosaccharomyces pombe (1990), Biochem. J., 267, 697-702.
[Chen 1996] Chen, J.; Saxton, J.; Hemming, F.W.; Peberdy, J.F. Purification and partial characterization of the high and low molecular weight (S- and F-form) of invertase secreted by Aspergillus nidulans (1996), Biochim. Biophys. Acta, 1296, 207-218.
[Cuezzo de Gines 2000] Cuezzo de Gines, S.; Maldonado, M.C.; Font de Valdez, G. Purification and characterization of invertase from Lactobacillus reuteri CRL 1100 (2000), Curr. Microbiol., 40, 181-184.
[Chavez 1997] Chavez, F.P.; Rodriguez, L.; Diaz, J.; Delgado, J.M.; Cremata, J.A. Purification and characterization of an invertase from Candida utilis: comparison with natural and recombinant yeast invertases (1997), J. Biotechnol., 53, 67-74.
[Legler 1993] Legler, G.; Korth, A.; Berger, A.; Ekhart, C.; Gradnig, G.; Stutz, A.E. 2,5-Dideoxy-2,5-imino-D-mannitol and -D-glucitol. Two-step bio-organic syntheses from 5-azido-5-deoxy-D-glucofuranose and -L-idofuranose; evaluation as glucosidase inhibitors and application in affinity purification and characterisation of invertase from yeast (1993), Carbohydr. Res., 250, 67-77.
[Hayashi 1992] Hayashi, S.; Shimokawa, Y.; Tubouchi, M.; Takasaki, Y.; Imada, K. Properties of the deglycosylated beta-fructofuranosidase P-2 from Aureobasidium sp. ATCC 20524 (1992), J. Ind. Microbiol., 10, 191-194.
[Miller 1994] Miller, W.B.; Ranwala, A.P. Characterization and localization of three soluble invertase forms from Lilium longiflorum flower buds (1994), Physiol. Plant., 92, 247-253.
[Chen 1992] Chen, J.Q.; Black, C.C. Biochemical and immunological properties of alkaline invertase isolated from sprouting soybean hypocotyls (1992), Arch. Biochem. Biophys., 295, 61-69.
[De la Vega 1991] De la Vega, M.G.; Cejudo, F.J.; Paneque, A. Purification and properties of an extracellular invertase from Azotobacter chroococcum (1991), Enzyme Microb. Technol., 13, 267-271.
[Zarate 1996] Zarate, V.; Belda, F. Characterization of the heterologous invertase produced by Schizosaccharomyces cerevisiae (1996), J. Appl. Bacteriol., 80, 45-52.
[Belcarz 2002a] Belcarz, A.; Ginalska, G.; Lobarzewski, J.; Penel, C. The novel non-glycosylated invertase from Candida utilis (the properties and the conditions of production and purification) (2002), Biochim. Biophys. Acta, 1594, 40-53.
[Acosta 2000] Acosta, N.; Beldarrain, A.; Rodriguez, L.; Alonso, Y. Characterization of recombinant invertase expressed in methylotrophic yeasts (2000), Biotechnol. Appl. Biochem., 32, 179-187.
[Fu 2003] Fu, R.H.; Wang, Y.L.; Sung, H.Y. Cloning, characterization and functional expression of a new beta-D-fructofuranosidase (Osbetafruct2) cDNA from Oryza sativa (2003), Biotechnol. Lett., 25, 455-459.
[Westphal 2003] Westphal, S.; Kolarich, D.; Foetisch, K.; Lauer, I.; Altmann, F.; Conti, A.; Crespo, J.F.; Rodriguez, J.; Enrique, E.; Vieths, S.; Scheurer, S. Molecular characterization and allergenic activity of Lyc e 2 (beta-fructofuranosidase), a glycosylated allergen of tomato (2003), Eur. J. Biochem., 270, 1327-1337.
[Ghosh 2001] Ghosh, K.; Dhar, A.; Samanta, T.B. Purification and characterization of an invertase produced by Aspergillus ochraceus TS (2001), Indian J. Biochem. Biophys., 38, 180-185.
[Huang 2003] Huang, W.C.; Wang, A.Y.; Wang, L.T.; Sung, H.Y. Expression and characterization of sweet potato invertase in Pichia pastoris (2003), J. Agric. Food Chem., 51, 1494-1499.
[Rubio 2002] Rubio, M.C.; Runco, R.; Navarro, A.R. Invertase from a strain of Rhodotorula glutinis (2002), Phytochemistry, 61, 605-609.
[Alberto 2006] Alberto, F.; Jordi, E.; Henrissat, B.; Czjzek, M. Crystal structure of inactivated Thermotoga maritima invertase in complex with the trisaccharide substrate raffinose (2006), Biochem. J., 395, 457-462.
[Rausch 2004] Rausch, T.; Greiner, S. Plant protein inhibitors of invertases (2004), Biochim. Biophys. Acta, 1696, 253-261.
[Kig 2005] Kig, C.; Turkel, S.; Temizkan, G. Isolation and characterization of glucose derepressed invertase mutants from Schizosaccharomyces pombe (2005), Biosci. Biotechnol. Biochem., 69, 2475-2478.
[Sanjay 2005] Sanjay, G.; Sugunan, S. Enhanced pH and thermal stabilities of invertase immobilized on montmorillonite K-10 (2005), Food Chem., 94, 573-579.
[Wang 2005] Wang, L.T.; Wang, A.Y.; Hsieh, C.W.; Chen, C.Y.; Sung, H.Y. Vacuolar invertases in sweet potato: molecular cloning, characterization, and analysis of gene expression (2005), J. Agric. Food Chem., 53, 3672-3678.
[Hsieh 2006] Hsieh, C.W.; Liu, L.K.; Yeh, S.H.; Chen, C.F.; Lin, H.I.; Sung, H.Y.; Wang, A.Y. Molecular cloning and functional identification of invertase isozymes from green bamboo Bambusa oldhamii (2006), J. Agric. Food Chem., 54, 3101-3107.
[Sungur 2006] Sungur, S.; Al-Taweel, R. Invertase activity of Saccharomyces cerevisiae cells immobilized in gelatin hydrogels: kinetics, thermostability, and reusability (2006), J. Macromol. Sci., 43, 187-195.
[von Schweinichen 2005] von Schweinichen, C.; Buettner, M. Expression of a plant cell wall invertase in roots of Arabidopsis leads to early flowering and an increase in whole plant biomass (2005), Plant Biol., 7, 469-475.
[Nguyen 2005] Nguyen, Q.D.; Rezessy-Szabo, J.M.; Bhat, M.K.; Hoschke, A. Purification and some properties of beta-fructofuranosidase from Aspergillus niger IMI 303386 (2005), Process Biochem., 40, 2461-2466.
[Roitsch 2004] Roitsch, T.; Gonzalez, M.C. Function and regulation of plant invertases: sweet sensations (2004), Trends Plant Sci., 9, 606-613.
[ul-Haq 2007] ul-Haq, I.; Ali, S.; Aslam, A.; Qadeer, M.A. Characterization of a Saccharomyces cerevisiae mutant with enhanced production of beta -D-fructofuranosidase (2007), Bioresour. Technol., 99, 7-12.
[Guimaraes 2007] Guimaraes, L.H.; Terenzi, H.F.; Polizeli, M.d.; Jorge, J.A. Production and characterization of a thermostable extracellular beta-D-fructofuranosidase produced by Aspergillus ochraceus with agroindustrial residues as carbon sources (2007), Enzyme Microb. Technol., 42, 52-57.
[Lammens 2008] Lammens, W.; Le Roy, K.; Van Laere, A.; Rabijns, A.; Van den Ende, W. Crystal structures of Arabidopsis thaliana cell-wall invertase mutants in complex with sucrose (2008), J. Mol. Biol., 377, 378-385.
[Reca 2008] Reca, I.B.; Brutus, A.; DAvino, R.; Villard, C.; Bellincampi, D.; Giardina, T. Molecular cloning, expression and characterization of a novel apoplastic invertase inhibitor from tomato (Solanum lycopersicum) and its use to purify a vacuolar invertase (2008), Biochimie, 90, 1611-1623.
[Vallejo-Becerra 2008] Vallejo-Becerra, V.; Vasquez-Bahena, J.M.; Santiago-Hernandez, J.A.; Hidalgo-Lara, M.E. Immobilization of the recombinant invertase INVB from Zymomonas mobilis on Nylon-6 (2008), J. Ind. Microbiol. Biotechnol., 35, 1289-1295.
[Chen 2009] Chen, T.H.; Huang, Y.C.; Yang, C.S.; Yang, C.C.; Wang, A.Y.; Sung, H.Y. Insights into the catalytic properties of bamboo vacuolar invertase through mutational analysis of active site residues (2009), Phytochemistry, 70, 25-31.
[Altenbach 2009] Altenbach, D.; Rudino-Pinera, E.; Olvera, C.; Boller, T.; Wiemken, A.; Ritsema, T. An acceptor-substrate binding site determining glycosyl transfer emerges from mutant analysis of a plant vacuolar invertase and a fructosyltransferase (2009), Plant Mol. Biol., 69, 47-56.
[Jia 2008] Jia, L.; Zhang, B.; Mao, C.; Li, J.; Wu, Y.; Wu, P.; Wu, Z. OsCYT-INV1 for alkaline/neutral invertase is involved in root cell development and reproductivity in rice (Oryza sativa L.) (2008), Planta, 228, 51-59.
[Alvaro-Benito 2010] Alvaro-Benito, M.; Polo, A.; Gonzalez, B.; Fernandez-Lobato, M.; Sanz-Aparicio, J. Structural and kinetic analysis of Schwanniomyces occidentalis invertase reveals a new oligomerization pattern and the role of its supplementary domain in substrate binding (2010), J. Biol. Chem., 285, 13930-13941.
[Tamoi 2010] Tamoi, M.; Tabuchi, T.; Demuratani, M.; Otori, K.; Tanabe, N.; Maruta, T.; Shigeoka, S. Point mutation of a plastidic invertase inhibits development of the photosynthetic apparatus and enhances nitrate assimilation in sugar-treated Arabidopsis seedlings (2010), J. Biol. Chem., 285, 15399-15407.
[Welham 2009] Welham, T.; Pike, J.; Horst, I.; Flemetakis, E.; Katinakis, P.; Kaneko, T.; Sato, S.; Tabata, S.; Perry, J.; Parniske, M.; Wang, T.L. A cytosolic invertase is required for normal growth and cell development in the model legume, Lotus japonicus (2009), J. Exp. Bot., 60, 3353-3365.
[Lafraya 2011] Lafraya, A.; Sanz-Aparicio, J.; Polaina, J.; Marin-Navarro, J. Fructo-oligosaccharide synthesis by mutant versions of Saccharomyces cerevisiae invertase (2011), Appl. Environ. Microbiol., 77, 6148-6157.
[Andjelkovic 2012] Andjelkovic, U.; Theisgen, S.; Scheidt, H.A.; Petkovic, M.; Huster, D.; Vujcic, Z. The thermal stability of the external invertase isoforms from Saccharomyces cerevisiae correlates with the surface charge density (2012), Biochimie, 94, 510-515.
[Wang 2010] Wang, L.; Li, X.R.; Lian, H.; Ni, D.A.; He, Y.K.; Chen, X.Y.; Ruan, Y.L. Evidence that high activity of vacuolar invertase is required for cotton fiber and Arabidopsis root elongation through osmotic dependent and independent pathways, respectively (2010), Plant Physiol., 154, 744-756.
[Giraldo 2012] Giraldo, M.; da Silva, T.; Salvato, F.; Terenzi, H.; Jorge, J.; Guimaraes, L. Thermostable invertases from Paecylomyces variotii produced under submerged and solid-state fermentation using agroindustrial residues (2012), World J. Microbiol. Biotechnol., 28, 463.
[Cortes-Romero 2012] Cortes-Romero, C.; Martinez-Hernandez, A.; Mellado-Mojica, E.; Lopez, M.G.; Simpson, J. Molecular and functional characterization of novel fructosyltransferases and invertases from Agave tequilana (2012), PLoS ONE, 7, e35878.
[Wang 2013a] Wang, S.A.; Li, F.L. Invertase SUC2 Is the key hydrolase for inulin degradation in Saccharomyces cerevisiae (2013), Appl. Environ. Microbiol., 79, 403-406.
[Tauzin 2014] Tauzin, A.S.; Sulzenbacher, G.; Lafond, M.; Desseaux, V.; Reca, I.B.; Perrier, J.; Bellincampi, D.; Fourquet, P.; Leveque, C.; Giardina, T. Functional characterization of a vacuolar invertase from Solanum lycopersicum: post-translational regulation by N-glycosylation and a proteinaceous inhibitor (2014), Biochimie, 101, 39-49.
[Gao 2014] Gao, J.; van Kleeff, P.J.; Oecking, C.; Li, K.W.; Erban, A.; Kopka, J.; Hincha, D.K.; de Boer, A.H. Light modulated activity of root alkaline/neutral invertase involves the interaction with 14-3-3 proteins (2014), Plant J., 80, 785-796.
[Perez de los Santos 2016] Perez de los Santos, A.I.; Cayetano-Cruz, M.; Gutierrez-Anton, M.; Santiago-Hernandez, A.; Plascencia-Espinosa, M.; Farres, A.; Hidalgo-Lara, M.E. Improvement of catalytical properties of two invertases highly tolerant to sucrose after expression in Pichia pastoris. Effect of glycosylation on enzyme properties (2016), Enzyme Microb. Technol., 83, 48-56 .
[Xie 2018] Xie, J.; Hu, H.X.; Cai, K.; Xia, L.Y.; Yang, F.; Jiang, Y.L.; Chen, Y.; Zhou, C.Z. Structural and enzymatic analyses of Anabaena heterocyst-specific alkaline invertase InvB (2018), FEBS Lett., 592, 1589-1601 .
[Guo 2018] Guo, P.C.; Wang, Q.; Wang, Z.; Dong, Z.; He, H.; Zhao, P. Biochemical characterization and functional analysis of invertase Bmsuc1 from silkworm, Bombyx mori (2018), Int. J. Biol. Macromol., 107, 2334-2341 .
[Sun 2016] Sun, Z.; Du, Y.; Yang, F.; Wang, X.; Wang, Y.; Li, H.; Li, R.; Tang, W.; Li, X. Identification of an active-site residue in invertase SUC2 by mass spectrometry-based proteomics and site-directed mutagenesis (2016), Int. J. Mass Spectrom., 409, 9-15 .